deacetylipecoside dopamine-lyase
KEGG reaction R05749

[Equation]
Dopamine + Secologanin <=> Deacetylipecoside + H2O

[Compounds]
* H2O (C00001, H2O)
* Secologanin (C01852, C17H24O10)
* Dopamine (C03758, C8H11NO2)
* Deacetylipecoside (C07307, C25H33NO11)

[Substrate-product pairs]
* Dopamine / Deacetylipecoside (RC01071)
* Secologanin / Deacetylipecoside (RC01072)

[Pathways]
* Isoquinoline alkaloid biosynthesis (map00950)

[Enzymes]
* 4.3.3.5 4'-demethylrebeccamycin synthase (EC 3.5.99.16)

[Cross-references]
* RHEA: 12299
